Promazine (INN)
KEGG drug D08430
Also called: Combelen [veterinary] (TN)

Properties
  Formula: C17H20N2S
  Exact mass: 284.1347
  Mol weight: 284.4191

Efficacy
  Neuroleptic, Dopamine D2 receptor antagonist

Targets
  DRD2

Pathways of the targets
  Neuroactive ligand-receptor interaction (hsa04080)
  Dopaminergic synapse (hsa04728)

Class
  Neuropsychiatric agent
  DG01478  Dopamine antagonist
  DG01474  Dopamine D2-receptor antagonist
  DG03200  Antipsychotic agent
  DG01905  Phenothiazine antipsychotics

Classification
  Anatomical Therapeutic Chemical (ATC) classification > N NERVOUS SYSTEM > N05 PSYCHOLEPTICS > N05A ANTIPSYCHOTICS > N05AA Phenothiazines with aliphatic side-chain > N05AA03 Promazine
  Drug groups > Neuropsychiatric agent > DG01478  Dopamine antagonist > DG01474  Dopamine D2-receptor antagonist > DG00869  Promazine
  Drug groups > Neuropsychiatric agent > DG03200  Antipsychotic agent > DG01905  Phenothiazine antipsychotics > DG00869  Promazine
  Target-based classification of drugs > G Protein-coupled receptors > Rhodopsin family > Dopamine > DRD2

Comment
  Phenothiazine derivative
  Same as: C07379
  ATC code: N05AA03
  Chemical structure group: DG00869

Cross-references
  CAS: 58-40-2
  PubChem: 96025116
  ChEBI: 8459
  PDB-CCD: P2Z[PDBj]
  LigandBox: D08430
  NIKKAJI: J2.805C
